EC 3.6.1.61: diadenosine hexaphosphate hydrolase (ATP-forming) (BRENDA)
Reaction: P1,P4-bis(5'-adenosyl)tetraphosphate + H2O = ATP + AMP
Class: Hydrolases > Acting on acid anhydrides > In phosphorus-containing anhydrides
Synonyms: Ndx1, ygdP
KEGG pathways: Purine metabolism

Protein in Thermus thermophilus: studied in [Zheng 2005]; ndx1 (Q75UV1) [Iwai 2004]
Reaction and mechanism in Thermus thermophilus: P1,P4-bis(5'-adenosyl)tetraphosphate + H2O = ATP + AMP (nucleophilic double, not single, displacement catalytic forward reaction mechanism via oxocarbenium ion intermediate, detailed overview) [Iwai 2004]; P1,P5-bis(5'-adenosyl)pentaphosphate + H2O = ATP + ADP ((2)) [Iwai 2004]; P1,P6-bis(5'-adenosyl)hexaphosphate + H2O = 2 ATP ((1)) [Iwai 2004]
Natural substrates and products in Thermus thermophilus: P1,P6-bis(5'-adenosyl)hexaphosphate + H2O -> 2 ATP [Iwai 2004]
Substrates and products in Thermus thermophilus: homology modeling techniques shows Glu46, Arg88, and Glu90 are three important determinant residues in binding as they have strong hydrogen bonding interactions and electrostatic interactions with P1,P6-bis(5'-adenosyl)hexaphosphate [Zheng 2005]; P1,P4-bis(5'-adenosyl)tetraphosphate + H2O -> ATP + AMP [Iwai 2004]; P1,P5-bis(5'-adenosyl)pentaphosphate + H2O -> ATP + ADP [Iwai 2004]; P1,P6-bis(5'-adenosyl)hexaphosphate + H2O -> 2 ATP (P1,P6-bis(5'-adenosyl)hexaphosphate is the most preferred substrate. Glu46 and Glu50 are conserved residues in the Nudix motif and are involved in catalysis) [Iwai 2004]
Metals and ions in Thermus thermophilus: Mg2+ (homology modeling techniques shows that Ser38, Leu39 and Glu46, coordinate enzyme-bound Mg2+ ions in the complex of Ndx1 with P1,P6-bis(5'-adenosyl)hexaphosphate) [Zheng 2005]; Co2+ (Ndx1 activity requires the presence of the divalent cations Mn2+, Mg2+, Zn2+, and Co2+) [Iwai 2004]; Mg2+ (Ndx1 activity requires the presence of the divalent cations Mn2+, Mg2+, Zn2+, and Co2+) [Iwai 2004]; Mn2+ (Ndx1 activity requires the presence of the divalent cations Mn2+, Mg2+, Zn2+, and Co2+) [Iwai 2004]; Ca2+, Ni2+, and Cu2+ are not able to activate Ndx1 [Iwai 2004]; Zn2+ (Ndx1 activity requires the presence of the divalent cations Mn2+, Mg2+, Zn2+, and Co2+) [Iwai 2004]
Inhibitors (-) in Thermus thermophilus: ATP [Iwai 2004]; dATP [Iwai 2004]; fluoride (non-competitive inhibition) [Iwai 2004]
Ki in Thermus thermophilus: 0.013 mM for ATP (pH 7.0, 25°C) [Iwai 2004]; 0.041 mM for dATP (pH 7.0, 25°C) [Iwai 2004]; 0.424 mM for fluoride (pH 7.0, 25°C) [Iwai 2004]
IC50 in Thermus thermophilus: 0.08 mM for fluoride (pH 7.0, 25°C) [Iwai 2004]
KM in Thermus thermophilus: 0.0014 mM for P1,P6-bis(5'-adenosyl)hexaphosphate (pH 7.0, 25°C) [Iwai 2004]
kcat in Thermus thermophilus: 4.1 s-1 for P1,P6-bis(5'-adenosyl)hexaphosphate (pH 7.0, 25°C) [Iwai 2004]
kcat/KM in Thermus thermophilus: 2929 mM-1 s-1 for P1,P6-bis(5'-adenosyl)hexaphosphate (pH 7.0, 25°C) [Iwai 2004]
Variants in Thermus thermophilus: E46Q (2200fold reduction in kcat) [Iwai 2004]; E49Q (mutation has very little effect on activity) [Iwai 2004]; E50Q (130000fold reduction in kcat) [Iwai 2004]; W26S (no decrease in fluorescence intensity upon the addition of ATP) [Iwai 2004]
Subunits in Thermus thermophilus: monomer (1 * 14170, calculated from sequence) [Iwai 2004]
Molecular weight in Thermus thermophilus: 14170 Da (1 * 14170, calculated from sequence) [Iwai 2004]
pH optimum in Thermus thermophilus: 8 (hydrolysis of P1,P6-bis(5'-adenosyl)hexaphosphate) [Iwai 2004]
Temperature optimum in Thermus thermophilus: 70 °C (hydrolysis of P1,P6-bis(5'-adenosyl)hexaphosphate) [Iwai 2004]
pI in Thermus thermophilus: 4.8 (calculated from sequence) [Iwai 2004]
pH stability in Thermus thermophilus: 2-12 (25°C, stable) [Iwai 2004]
Thermal stability in Thermus thermophilus: 95 °C (pH 7.5, stable up to) [Iwai 2004]
Cloning in Thermus thermophilus: overexpressed in Escherichia coli [Iwai 2004]
Names used in Thermus thermophilus: Ndx1 [Iwai 2004]

Protein in Escherichia coli: rppH (P0A776) [Bessman 2001]
Substrates and products in Escherichia coli: YgdP does not act on other nucleoside diphosphate derivatives such as ADP-ribose, NADH, UDP-glucose and P1,P3-bis(5'-adenosyl)triphosphate [Bessman 2001]; P1,P4-bis(5'-adenosyl)tetraphosphate + H2O -> ATP + AMP [Bessman 2001]; P1,P5-bis(5'-adenosyl)pentaphosphate + H2O -> ATP + ADP (preferred substrate) [Bessman 2001]; P1,P6-bis(5'-adenosyl)hexaphosphate + H2O -> 2 ATP (hydrolyzed at about 70% compared to P1,P5-bis(5'-adenosyl)pentaphosphate) [Bessman 2001]
Metals and ions in Escherichia coli: Mg2+ (divalent cation required, Mg2+, Zn2+ or Mn2+. Maximal activity with 10 mM Mg2+ and to a lesser extent with Zn2+ and Mn2+) [Bessman 2001]; Mn2+ (divalent cation required, Mg2+, Zn2+ or Mn2+. Maximal activity with 10 mM Mg2+ and to a lesser extent with Zn2+ and Mn2+) [Bessman 2001]; Zn2+ (divalent cation required, Mg2+, Zn2+ or Mn2+. Maximal activity with 10 mM Mg2+ and to a lesser extent with Zn2+ and Mn2+) [Bessman 2001]
KM in Escherichia coli: 0.07 mM for P1,P4-bis(5'-adenosyl)tetraphosphate (pH 9.0, 37°C) [Bessman 2001]; 0.36 mM for P1,P5-bis(5'-adenosyl)pentaphosphate (pH 9.0, 37°C) [Bessman 2001]
kcat in Escherichia coli: 0.1 s-1 for P1,P4-bis(5'-adenosyl)tetraphosphate (pH 9.0, 37°C) [Bessman 2001]; 1 s-1 for P1,P5-bis(5'-adenosyl)pentaphosphate (pH 9.0, 37°C) [Bessman 2001]
kcat/KM in Escherichia coli: 1.43 mM-1 s-1 for P1,P4-bis(5'-adenosyl)tetraphosphate (pH 9.0, 37°C) [Bessman 2001]; 2.78 mM-1 s-1 for P1,P5-bis(5'-adenosyl)pentaphosphate (pH 9.0, 37°C) [Bessman 2001]
Molecular weight in Escherichia coli: 20000 Da (gel filtration) [Bessman 2001]
pH optimum in Escherichia coli: 8.5-9 [Bessman 2001]; 9 (assay at) [Bessman 2001]
Temperature optimum in Escherichia coli: 37 °C (assay at) [Bessman 2001]
Cloning in Escherichia coli: expression in Escherichia coli [Bessman 2001]
Names used in Escherichia coli: ygdP [Bessman 2001]

References:
[Zheng 2005] Zheng, Q.C.; Li, Z.S.; Sun, M.; Zhang, Y.; Sun, C.C. Homology modeling and substrate binding study of Nudix hydrolase Ndx1 from Thermos thermophilus HB8 (2005), Biochem. Biophys. Res. Commun., 333, 881-887.
[Bessman 2001] Bessman, M.J.; Walsh, J.D.; Dunn, C.A.; Swaminathan, J.; Weldon, J.E.; Shen, J. The gene ygdP, associated with the invasiveness of Escherichia coli K1, designates a Nudix hydrolase, Orf176, active on adenosine (5')-pentaphospho-(5')-adenosine (Ap5A) (2001), J. Biol. Chem., 276, 37834-37838.
[Iwai 2004] Iwai, T.; Kuramitsu, S.; Masui, R. The Nudix hydrolase Ndx1 from Thermus thermophilus HB8 is a diadenosine hexaphosphate hydrolase with a novel activity (2004), J. Biol. Chem., 279, 21732-21739.